MNXR163198: Dopamine 4-O-Glucuronidation

Reaction: UDP + Dopamine glucuronide + H(+) = UDP-alpha-D-glucuronate + dopamine
Mass and charge balanced.
Compounds:
- UDP (MNXM1102128; chebi:58223), C9H11N2O12P2, charge -3, SMILES O=C1C=CN([C@@H]2O[C@H](COP(=O)([O-])OP(=O)([O-])[O-])[C@@H](O)[C@H]2O)C(=O)N1
- Dopamine glucuronide (MNXM1105746; chebi:88776), C14H19NO8, charge 0, SMILES NCCC1=CC(O)=C(O[C@@H]2O[C@H](C(=O)O)[C@@H](O)[C@H](O)[C@H]2O)C=C1
- H(+) (MNXM1; mnx:PROTON), H, charge 1, SMILES [H+]
- UDP-alpha-D-glucuronate (MNXM1104890; chebi:58052), C15H19N2O18P2, charge -3, SMILES O=C1C=CN([C@@H]2O[C@H](COP(=O)([O-])OP(=O)([O-])O[C@H]3O[C@H](C(=O)[O-])[C@@H](O)[C@H](O)[C@H]3O)[C@@H](O)[C@H]2O)C(=O)N1
- dopamine (MNXM205; chebi:59905), C8H12NO2, charge 1, SMILES [NH3+]CCC1=CC=C(O)C(O)=C1

The same reaction in each source database:
- BiGG UDPG4DOPA (Dopamine 4-O-Glucuronidation): H+ + UDP C9H11N2O12P2 + Dopamine-4-O-Glucuronide = UDP-D-glucuronate + Dopamine
- VMH UDPG4DOPA: Dopamine + UDP-D-glucuronate => h + UDP + Dopamine-4-O-Glucuronide
